# C6a-C8y:O6a+*-*+C8y:C2c+O6a-C8y+O1a; C7x-C8y:O6a+*-*+C8y:C2y+O7x-C8y+O2x
KEGG reaction class RC03578 (atom-type changes at the reaction centre, the different atoms and the matched atoms)

Substrate-product pairs:
- 5,7,8-Trihydroxy-2-(4-hydroxyphenyl)-2,3-dihydro-4H-chromen-4-one / (2E,4E)-2,4-Dihydroxy-4-[6-(4-hydroxyphenyl)-2,4-dioxodihydro-2H-pyran-3(4H)-ylidene]but-2-enoate

Reactions:
- 5,7,8-Trihydroxy-2-(4-hydroxyphenyl)-2,3-dihydro-4H-chromen-4-one <=> (2E,4E)-2,4-Dihydroxy-4-[6-(4-hydroxyphenyl)-2,4-dioxodihydro-2H-pyran-3(4H)-ylidene]but-2-enoate (R13075)

Pathways:
- Degradation of flavonoids (rn00946)

Orthologs:
- naringenin degradation protein FdeC (K26181)
- naringenin degradation protein FdeH (K26182)
